SBML model, repository cristian11fg/cellcollective-boolean-reduction: Virtual chondrocyte - PPI layer (part 2 of 2)

Comprehensive intracellular regulatory network of articular chondrocyte in health and osteoarthritis. The focus is on articular cartilage and osteoarthritis: growth plate network was used as a starting point and was extended to articular cartilage chondrocyte. The full regulatory network is composed of 2 subnetworkss: (1) the protein signalling pathways (from growth factors to the transcription factors) and (2) the gene regulatory network (transcription factors regulating the gene that code for the upstream proteins). This version corresponds to the part (1) protein signalling network.

- NKX3.2: symbol S_51; initial 0; levels 0-1; fixed. NK3 homeobox 2 (nkx3-2), also called Bapx1: MGI:108015, NCBI gene: 12020 Nkx3.2 is an homeobox protein, therefore it has a transcriptional activity. It is strongly involved int he process of endochondral ossification. It notably act concomitantly with Sox9 to repress the expression of Runx2. It is a negative regulator of chondrocyte maturation PMID027158253 PMID016421188 Overexpression of Nkx3.2 promotes and inhibition of Nkx3.2 suppresses chondrogenic differentiation. It promotes Col-II and GAG epxression. PMID027158253 PMID019306868 PMID022511961
- GSK3beta: symbol S_52; initial 0; levels 0-1. Gsk3b, MGI:1861437, NCBI gene: 56637 This node is a proxy for free GSK3beta (= GSK3B not included in Destruction complex). So it represents the activity of GSK3beta in other signalling parhway than the Wnt/Bcat one. PMID012615961 Glycogen synthase kinase 3 beta is is a multifunctional serine/threonine kinase found in all eukaryotes. It is involved in several cellular signalling pathways where it controls activity of downtream factors including transcription factors PMID012615961
- PP2A: symbol S_53; initial 0; levels 0-1. Protein phosphatase 2 (formerly 2A) (Ppp2ca) MGI:1321159, NCBI gene: 19052 Direct messenger of PKA downstream of the PTHrP growth factor. It is a negative regulator of ERK and AKT PMID025715393 It is involved in the regulation of several important regulators of chondrocyte maturation (HDAC4, AKT, ERK1/2, etc..) and also involved in the formation of the destruction complex within hte Wnt/beta-catenin pathway PMID022971952 PMID023169527
- JNK: symbol S_54; initial 0; levels 0-1. It is a signaling kinase protein transducing signals in the MAPK signalling pathways together with ERK1/3 and p38. It stands at the end of the cascade to phosphorylate and thereby activate various transcription factors. PMID014597193 PMID018698181 c-Jun N-terminal kinase (JNK) or mitogen-activated protein kinase 8 (Mapk8). MGI:1346861. NCBI Gene: 26419 It is involved in the transduction of pro-inflammatory signals and the downstream transcriptional effectors represented in the model are Elk1/Ets and ATF2 PMID033188182 PMID018698181
- Frizzled-LRP5/6: symbol S_55; initial 0; levels 0-1. LRP5: MGI:1278315 NCBI Gene: 16973. / LRP6: MGI:1298218 NCBI Gene: 16974. The Wnt pathway is activated by binding of WNT to Frizzled family receptors Frizzled-LRP5/6 represents the (frizzled)/co-receptor (lipoprotein receptor-related protein-LRP-5/6) complex seven-pass transmembrane receptor Frizzled (FZD) single-pass low-density lipoprotein receptor-related protein 5 or 6 (LRP5/6
- HDAC4: symbol S_56; initial 0; levels 0-1. Overexpression of HDAC4 in proliferating chondrocytes, in vivo, inhibits hypertrophy and differentiation. PMID025715393 PMID015537544 Histone deacetylases (HDACs) modulate cell growth and differentiation by governing chromatin structure and repressing the activity of specific transcription factors. HDAC4 affects transcription fators access to DNA PMID015537544 PMID024579951 Histone deacetylase 4: MGI:3036234, NCBI gene:208727 "Acetylation of lysine residues within histone protein tails reduces their affinity for DNA, thereby relaxing the chromatin structure and increasing the accessibility of
- PI3K: symbol S_57; initial 0; levels 0-1. Phosphatidylinositol 3-kinase (pi3kr1). MGI:97583, NCBI gene: 18708 PI3K pathway control hypetrophic differentiation during endochondral ossification. PI3K inhibition reduces the length of the proliferating and particularly of the hypertrophic zone PMID018405384 the Pi3k/Akt axis lies at the crossroad of several pathways hence it potential dual role, depending on the cellular context and environement. For instance, pro-inflammatoiry cytokines, produced during OA, are able to activate that axis. PMID032189997 PMID028320092 PMID012853454 The Pi3K/Akt axis integrates signals from pro-catabolic an
- CCND1: symbol S_58; initial 0; levels 0-1. Cyclin D1. Cyclin dependent kinase (CDK) are proteins promoting cell cylce. Progression through the G1 phase and the G1/S transition check point is achieved by the activity of CDKs and negatively regulated by CDK inhibitors (e.g. p21 in cartilage) PMID09832503 cyclin D1 (Ccnd1) MGI:88313, NCBI gene: 12443
- TGF-beta: symbol S_59; initial 0; levels 0-1; fixed. TGF-beta plays a key role in chondrocyte hypertophy and cartilage homeostasis. Modification of this pathway may lead to osteoarthritis and it is claimed to be a potential way of action for candidate drugs. Downstream effects depend on the ALK1/ALK5 ratio, which changes with ageing and in OA PMID028148919 PMID024928920 PMID023685840 PMID021638205 PMID017391995 PMID025475114 Transforming growth factor, beta (e.g. Tgfb1): MGI:98725, NCBI gene: 21803 TGF-β superfamily members act through a heteromeric receptor complex, comprised of type I and type II receptors (TβRI & TβRII) at the cell surface th
- DSH: symbol S_60; initial 0; levels 0-1. The Wnt signal signals through its receptor to activate Dishevelled (Dvl1) PMID022550232 MGI:98297, NCBI gene: 20423

Logical rules
- GLI2: level 1 if S_43 = 1; otherwise 0
   inputs: IHH (activates)
   When hh signalling is active a succession of steps, involving the cillium organelle, starts and eventually promotes the dissociation of the binding between Gli and Sufu, leading to Gli2/3 activation. Active forms of Gli2 relocate to the nucleus to activate the expression of Hh target genes. (canonical) PMID026023726 PMID019666565
- BMP: level 1 if not (S_41 = 1); otherwise 0
   inputs: GREM1 (inhibits)
   Grem1 is an antognist of BMP, it inhibits it by binding, which subsequently brakes hypertrophic differentiation in articular cartilage PMID027769098 PMID022576962 "BMPs transduce signals through complexes of type I and type II serine/threonine kinase receptors. Upon BMP binding, type II receptors phosphorylate serine/threonine residues in type I receptors. Activated type I receptors phosphorylate, and thereby activate, receptor-regulated SMAD (R-SMAD)1, R-SMAD5 and R-SMAD8. Subsequently, these R-SMADs recruit and bind SMAD4. These SMAD complexes enter the nucleus and regulate transcription of
- ATF2: level 1 if S_33 = 1 and S_29 = 1 or S_29 = 1 and S_33 = 1 or S_33 = 1; otherwise 0
   inputs: P38 (activates), SMAD3 (activates)
   p38 and Smad3 are different actors TFG-β signal transduction pathways which act synergistically to amplify TGF-β signal. Together they promote ATF2 transcriptional activity. Smad3 would form an heterocomplex with p38, which would prevent p38 from dephosphorylation and inhibition, hence promoting even more ATF2 transcriptional activation PMID010085140 PMID020506210 Smad3 and ATF2 cooperate to transduce TGFB effect on chondrocyte maturation PMID012878171 ATF2 acts as a TF downstream of the MAPK/p38 pathway in articular cartilage PMID018698181 ATF2 is aslo activated by the JNK kinase and activate
- Proteoglycans: level 1 if not (S_40 = 1); otherwise 0
   inputs: MMP13 (inhibits)
   MMP13 or ECM degrading enzymes that contribute to the cleavage of proteglycans, especially during disease such as osteoarthritis or during inflammatory events PMID016143826 PMID01730630 PMID07537757 The IL-B and inflammation induced degradation of proteoglycans is mediated by aggrecanase such as MMPs and ADAM PMID09682788
- ELK-1: level 1 if S_54 = 1 or S_31 = 1; otherwise 0
   inputs: JNK (activates), ERK1/2 (activates)
   Ets1 and Elk1 are among the transcription factor regulated by phosphorylation downstream of RAS/ERK and JNK MAPK pathways in various cell types. These pathways activates the TF activity by phosphorylation PMID020356956 PMID015714552 PMID017126425 PMID010708950 In articular cartilage, FGF1 activates MAPK/ERK1/2 as well as PKC pathways and they coordinately activate Ets1 transcription factor. In this way, Ets1 mediate FGF1-induced upregulation of Runx2 and catabolic proteins such as MMP13 and ADAMTS5 PMID023060229 PMID029691281 PMID022488450
- MEF2C: level 1 if S_33 = 1 and not (S_56 = 1) or S_44 = 1 and not (S_56 = 1); otherwise 0
   inputs: P38 (activates), SMAD-complex (activates), SMAD3 (inhibits), HDAC4 (inhibits)
   p38 was shown to bind to MEF2C and increase MEF2C transcriptional activity. PMID011796223 R-smads coregulate MEF2C activity by direct binding. TGF-beta1, via Smad3 represses MEF2C -dependant transcription while the Smad complex would increase the activity. (! reference not chondrocyte specific) PMID011160896 PMID011796223 PMID015044954 PTHrP signalling induces dephosphorylation of histone deacetylase 4 (HDAC4), which promotes nuclear translocation of HDAC4 and repression of MEF2 transcriptional activity. PMID025529628 PMID019704004 HDAC4 has a repressive effect on MEF2C-dependant expression of
- PPR: level 1 if S_16 = 1; otherwise 0
   inputs: PTHrP (activates)
   PThrP signall through binding to its transmembranar receptor PPR both in growth plate and adult chondrocytes. In the model PTHrP activates PPR. PMID025715393
- COL-II: level 1 if not (S_40 = 1); otherwise 0
   inputs: MMP13 (inhibits)
   Col-II protein is an end-node of the model, it is mainly regulated at the trancriptional level as it is a structure protein.
- FGFR3: level 1 if S_27 = 1; otherwise 0
   inputs: FGF (activates)
   FGF binds to FGFR3 transmembranar receptor and activate it Binding of endocrine FGF to FGFR induces the formation of FGF-FGFR complex, which leads to activation of the FGFR tyrosine kinase PMID025772309
- FGFR1: level 1 if S_27 = 1; otherwise 0
   inputs: FGF (activates)
   FGF ligands bind to the transmembranar receptors and activate them leading to intracellular signalling cascades involving kinases phosphorylations PMID027052727 PMID012080084 Binding of endocrine FGF to FGFR induces the formation of FGF-FGFR complex, which leads to activation of the FGFR tyrosine kinase PMID025772309
- R_inflam: level 1 if S_21 = 1; otherwise 0
   inputs: Infl. cytokines (activates), SOCS (inhibits)
   Receptors of pro-inflammatory cytokines are activated upon ligand binding but also by ECM degradation products (DAMPS, not present yet in current model) PMID021788902 SOCS are soluble inhibitors of pro-inflammatory cytokines receptors, they prevent the downstream phosphorylation cascades. PMID018950705
- RAS: level 1 if S_10 = 1 or S_50 = 1 or S_2 = 1 or S_11 = 1; otherwise 0
   inputs: FGFR3 (activates), BMP (activates), WNT (activates), FGFR1 (activates)
   Wnt3a effect on cell proliferation would be partially mediated by the Ras/Erk pathway (uncertainty, candidate for removal) PMID015615777 Activated FGFRs phosphorylate specific tyrosine residues that mediate interaction with the RAS-MAPK signalling pathway. Canonical PMID028298517 PMID025772309 PMID022488450 TGFb and BMP non-canonical pathway includes the activation of the Ras/ERK1/2 kinase axis. PMID031450621
- ATF4: level 1 if S_38 = 1 or S_31 = 1; otherwise 0
   inputs: ERK1/2 (activates), PKA (activates)
   BMP2 induces ATF4 phosphorylation with downstream signaling involving Ras-ERK1/2-RSK2 activation. PMID024418675 ATF4 function is regulated by phosphorylation. PKA regulates ATF4 by phosphorylation in osteoblast PMID017141628 PMID024418675
- IGF-IR: level 1 if S_26 = 1; otherwise 0
   inputs: IGFI (activates)
   Activation of the receptor by binding leads to the extensive tyrosyl-phosphorylation of insulin-receptor substrate-1, which acts as a docking protein for the downstream signal transduction pathways PMID08995241 IGFI binds to its cellular receptor with high affinity (canonical) PMID021071413 PMID01852007
- STAT1: level 1 if S_13 = 1 and not (S_10 = 1) and not (S_44 = 1) or S_10 = 1 or S_11 = 1 and not (S_44 = 1) or S_18 = 1 and not (S_44 = 1); otherwise 0
   inputs: IGF-IR (activates), FGFR3 (activates), SMAD-complex (inhibits), R_inflam (activates), FGFR1 (activates)
   STAT1 transcription factor is activated via phosphorylation by FGFR3 and FGFR1, it subsequently activates the cell cyle inhibitor p21 (thus limiting chondrocyte proliferation), which is an inhibitor of Cyclin D1 PMID016215986 PMID010364154 IFNgama, IL6 and IL1 activate STATS via binding to their receptor and associated STAT kinases. This would be modulated and blocked by FGF signalling PMID012040185 PMID018950705 R-smads, via the Smad complex, inhibit Stat1 in the model since BMP2 is reported to opposes FGF action in chondrocyte via inactivation of STAT1 PMID017065231 IGFI signals through JAK/
- TAK1: level 1 if S_13 = 1; otherwise 0
   inputs: P38 (inhibits), R_inflam (activates)
   "IL-1 activates several negative-feedback inhibitors that shut off IL-1R signaling. p38 MAPK-mediated phosphorylation of TAB1 inactivates TAK1" PMID018021073 PMID020086235
- MSX2: level 1 if not (S_37 = 1); otherwise 0
   inputs: DLX5 (inhibits)
   Dlx5 has an activity which interferes with both abilities of Msx2 to interact with Runx2 and repress its transcriptional activity. PMID016314053 PMID011683913 Dlx5 stimulates Runx2 activity and negatively regulates Msx2 activity. Evidence suggests Dlx5 might achieve these effects through interfering with interactions between Msx2 and Runx2 PMID010328922 Msx2 and Dlx5 form an heterocomplex which prevents each other transcriptional function PMID015456894 PMID022253449 PMID016314053 PMID09111364
- AKT: level 1 if S_57 = 1 and not (S_53 = 1); otherwise 0
   inputs: PI3K (activates), PP2A (inhibits)
   Pi3K activates Akt by phosphorylation in chondrocytes. This constitutes the canonical PI3K/Akt pathway PMID025659655 Inhibition of Akt is caused by an increase in protein phosphatase 2A (PP2A)-mediated dephosphorylation (reference not chondrocyte specific) PMID015367694 PMID020182580 PMID010995457
- SOX9: level 1 if S_38 = 1 and not (S_47 = 1) or S_29 = 1 and not (S_35 = 1 or S_47 = 1); otherwise 0
   inputs: B-catenin (inhibits), RUNX2 (inhibits), SMAD3 (activates), PKA (activates)
   Phosphorylation of SOX9 by cyclic AMP-dependent protein kinase A (PKA) enhances SOX9 transcriptional activity PMID010805756 PMID019113914 PMID027128146 Runx2 and Sox9 physically interact and have reciprocal inhibitory actions, they are antogonists that control opposite programs PMID020593410 PMID019341622 PMID020804388 TGF-beta regulated Smad3 increases Sox9 transcriptional activity during chondrocyte differentiation PMID019041414 PMID015623506 β-catenin interacts with Sox9 in mesenchymal cells, and triggers its destruction via a ubiquitination dependent proteasome pathway affecting chondrogen
- ALK1: level 1 if S_2 = 1 or S_59 = 1; otherwise 0
   inputs: BMP (activates), TGF-beta (activates)
   BMPs bind to ALK1 receptors, which subsequently trnasduces signal through the R-smads: "BMPs transduce signals through complexes of type I and type II serine/threonine kinase receptors. Upon BMP binding, type II receptors phosphorylate serine/threonine residues in type I receptors. Activated type I receptors phosphorylate, and thereby activate, receptor-regulated SMAD (R-SMAD)1, R-SMAD5 and R-SMAD8. Subsequently, these R-SMADs recruit and bind SMAD4. These SMAD complexes enter the nucleus and regulate transcription of target genes" PMID014656483 PMID031450621 PMID017065231
- SMAD3: level 1 if S_39 = 1 and not (S_31 = 1 or S_58 = 1 or S_24 = 1); otherwise 0
   inputs: CCND1 (inhibits), ERK1/2 (inhibits), ALK5 (activates), SMAD7 (inhibits)
   Smafd7 modulate TGFβ signalling via inhibition of Smad2/3 (Canonical) PMID016215986 Smad7 negatively regulate Smad signaling by preventing Smad2/3 phosphorylation, targeting Smad2/3 for ubiquitin–proteasome degradation with Smurf2 and inhibiting Smad3/co-Smad complex nuclei translocation PMID027563484 The activated TGFβ receptor phosphorylates Smad3 (and Smad2), allowing them to form a complex with co-mediator Smad, Smad4. The Smad3/4 complexes then translocate to the nucleus where they regulate gene expression PMID020506210 PMID027848974 PMID018333754 cyclin D–CDK4 can phosphorylate Smads, wh
- ERK1/2: level 1 if S_20 = 1 or S_15 = 1; otherwise 0
   inputs: RAS (activates), PP2A (inhibits), TAK1 (activates)
   PTHR signaling can also regulate the mitogen-activated protein kinase (MAPK) ( ERK1/2) signaling cascade PMID022709554 PMID017107942 PMID016492667 ERK1/2 is located at the end of the Ras-Raf-MEK1-ERK MAP kinase cascade. The indirect relationship between Ras and ERK is translated with a direct activation of ERK1/2 by Ras in the model. PMID014597193 PMID011057896 TAK1 promotes p38/JNK/ERK phosphorylation in various cells types, including cartilage PMID020213696 PMID019536134
- IkBa: level 1 if not (S_20 = 1); otherwise 0
   inputs: TAK1 (inhibits)
   TAK1 activates the nuclear factor B (IκB) kinase 2 (IKK2). IKK2 phosphorylates IκBα, which promotes it proteosomal degradation. Ikba being an inhibitor PMID031319599
- P38: level 1 if S_20 = 1 or S_2 = 1 or S_59 = 1; otherwise 0
   inputs: BMP (activates), TAK1 (activates), TGF-beta (activates)
   p38 is phosphorylated and activated follwoing Il-1 induction in articular cartilage, this effect is mediated by TAK1 is the model. A negative feedback also exist since p38 can mediate TAK1 inactivation PMID011714393 Activation of p38 passes by the phophylation of the upstream proteins MKK3 and 6. BMP2 stimulates p38 pathway by activation of MKK3,6 PMID08622669 PMID018506848 'TGF-β1 induces a selective, dose-and time-dependent increase in sodium-dependent transport of inorganic phosphate in chondrogenic ATDC5 cells. In this cell line, TGF-β1 induces Smad signaling pathways as well as ERK and p3
- NFkB: level 1 if S_11 = 1 or S_23 = 1 or S_20 = 1; otherwise 0
   inputs: IkBa (inhibits), AKT (activates), TAK1 (activates), FGFR1 (activates)
   Nfkb is activated following pro-inflammatory signal sensing by the cells. It is key in transducing the downstream signals: TAK1 activates nuclear factor B (IκB) kinase 2 (IKK2), which phosphorylates ΙκΒα, the inhibitor of NF-κB, thereby fixing it on proteosomal degradation. When the inhibitor of Nfkb is degraded, the transcription factor is free to translocate to the nucleus and actiavted downstream targets sucha as Mmp13, Hih2a, Ihh, etc.. PMID020199390 PMID020086235 PMID021351054 NfkB activity would be enhanced by FGF-1 treatment. Exact mode of action unkown so a direct link was added in the
- RUNX2: level 1 if S_37 = 1 and not (S_38 = 1 or S_56 = 1 and S_29 = 1) or S_23 = 1 and not (S_38 = 1 or S_56 = 1 and S_29 = 1) or S_31 = 1 and not (S_38 = 1 or S_56 = 1 and S_29 = 1 or S_25 = 1 or S_22 = 1); otherwise 0
   inputs: DLX5 (activates), MSX2 (inhibits), AKT (activates), SMAD3 (activates), CCND1 (inhibits), ERK1/2 (activates), SOX9 (inhibits), PKA (inhibits), HDAC4 (inhibits)
   Tgf-B/Smad3 recuit HDAC4 in a tertiary complex to block Runx2 transcriptional activity PMID019734454 PMID015990875 PTHrP inhibits Runx2 expression and protein activity through PKA/CREB2 pathway. PMID015302580 HDAC4 regulates chondrocyte hypertrophy by directly binding with and promoting deactetylation of Runx2, thus, inhibiting its transcriptional activity. (Growth plate reference). HDAC4 also represses Runx2 expression at the gene level. PMID019734454 PMID019704004 PMID025715393 PMID015537544 Dlx5 regulates Runx2 directly and indirectly via Msx2 antagonism: "Msx2-bound Runx2 is transcriptiona
- Destruction complex: level 1 if S_53 = 1 and not (S_31 = 1 or S_60 = 1); otherwise 0
   inputs: DSH (inhibits), PP2A (activates), ERK1/2 (inhibits)
   PP2A plays a role in the formation of the destruction complex. It is therefore involved in degradation of Beta-catenin via the DC. (canonical) PMID023169527 ERK dependant phosphorylation of GSK3B (included in DC) tigger other phosphorylations which lead to GSK3B inactivation and upregulation of B-catenin levels. This was not shown in chondrocytes but it is canonical PMID016039586 Activation of Dsh lead to the dissaembly of the DC. PMID022520685 PMID017659995
- DLX5: level 1 if S_44 = 1 or S_33 = 1; otherwise 0
   inputs: P38 (activates), MSX2 (inhibits), SMAD-complex (activates)
   Dlx5 would be indispensable for BMP2-induced Runx2 expression, its transcriptional activity is promoted by BMP2 signalling (SmadComplex) but not TGFbeta (Smad2/3) PMID022253449 PMID016901655 PMID012815054 p38: Dlx5 would mediate BMP2-induced expression of osteocytes target genes. Moreover, Dlx5 would be substrate of p38 MAPK. Phosphorylation by p38 increases the transactivation potential of Dlx5 (NB: In vitro phosphorylation assay, C2C12 (mouse premyoblasts) and HEK-293 (Human embryonic kidney cells)) PMID018056716 Msx2 and Dlx5 form an heterodimer, they binds via their respective DNA binding
- PKA: level 1 if S_8 = 1 or S_26 = 1; otherwise 0
   inputs: IGFI (activates), PPR (activates)
   IGF-I signals through PKA signalling in addition and independantly from the signaling through the PI3K and MAPK/ERK pathways PMID017446238 Binding of PThrP on its receptor, PPR, promotes the formation of AMP cyclic (cAMP), which subsequently activates PKA. PMID010805756 PMID025715393
- ALK5: level 1 if S_59 = 1; otherwise 0
   inputs: TGF-beta (activates)
- SMAD-complex: level 1 if S_49 = 1; otherwise 0
   inputs: ERK1/2 (inhibits), R-Smad (activates)
   Erk-mediated phosphorylation specifically inhibits the nuclear accumulation of Smad1, thereby slowing down its transcriptional function. (opposes to BMP signalling) PMID09335504 PMID017289590 The complex is the result of the association of R-smads and Smad4 (in the model activation of SmadComplex by R-smad)
- LEF/TCF: level 1 if S_47 = 1; otherwise 0
   inputs: B-catenin (activates), SOX9 (inhibits)
   Stabilised β-catenin translocates to the nucleus and activates LEF/TCF transcriptional activity (canonical) PMID026641070
- FOXO: level 1 if S_54 = 1; otherwise 0
   inputs: JNK (activates), AKT (inhibits), ERK1/2 (inhibits)
- B-catenin: level 1 if not (S_36 = 1); otherwise 0
   inputs: Destruction complex (inhibits)
   When the Wnt pathway in Off, Beta-catenin is caught by a destruction complex formed by GSK3B Axin, APC and other factors (summarized as 'DC' in the model). THis DC promote the promoting the phosphorylation and ubiquitination of B-catenin, ecentually leading to its degradation PMID017659995 PMID022550232 PMID017143292 In presence of Wnt, the diassembly of DC complex reduces β-catenin phosphorylation, which stabilises it PMID022520685
- R-Smad: level 1 if S_28 = 1 and not (S_24 = 1); otherwise 0
   inputs: SMAD7 (inhibits), ALK1 (activates)
   TGFbeta can also induce phosphorylation of Smad1/5 in chondrocytes via its regular binding receptor, ALK1. PMID028569204 Smad7 inhibits R-smads via several means: preventing R-Smad nuclei translocation, competitively binding with type I receptor to prevent R-Smad phosphorylation, and promoting R-smads or receptor degradation by recruiting E3 ubiquitin ligases Smurf1/2 PMID027563484 PMID016215986 BMP binds to Type II receptors which activates type I receptors and subsequently activates R-smads by phosphorylation PMID017886256 PMID020804388 PMID027848974
- WNT: level 1 if not (S_12 = 1 or S_5 = 1); otherwise 0
   inputs: FRZB (inhibits), DKK1 (inhibits)
   DKK1 is a Wnt co-receptor binding molecules PMID029021569 sFRP3 (FrzB) directly binds to WNT and could be a biphasic modulator of WNT (although it is represented as an antagonist in this model) PMID010660608 PMID029021569 PMID024252524 DKK and FRZB are antognists of Wnt, they inhibit it by binding to WNT receptors (LRP), which subsequently brakes hypertrophic differentiation in articular cartilage PMID022576962 PMID012167704
- GSK3beta: level 1 if not (S_23 = 1 or S_53 = 1); otherwise 0
   inputs: PP2A (inhibits), AKT (inhibits)
   Stimulation with insulin rapidly phosphorylate GSK3B, which inhibits its activity. This phosphorylation passes by Protein kinase B (Akt) downstream of PI3K PMID08524413 PMID011035810 Protein kinase A (PKA) in parallel of phosphorylation by Akt (PKB) (reference not chodrocyte specific) PMID011035810
- PP2A: level 1 if S_38 = 1; otherwise 0
   inputs: PKA (activates)
   PP2A is the direct messenger of PKA since PKA activates it by phosphorylation. When activated, PP2A subesquently modulates other downtream molecules via dephosphorylation. PMID022971952 PMID025715393
- JNK: level 1 if S_20 = 1; otherwise 0
   inputs: TAK1 (activates)
   IL-1 activation of JNK by MKK4 and MKK7 requires the upstream activity of TAK1 PMID017559674 PMID018698181
- Frizzled-LRP5/6: level 1 if S_50 = 1; otherwise 0
   inputs: DKK1 (inhibits), WNT (activates)
   Wnt pathway is inhibited by its antagonist DKK1 with receptor binding competition (Frizzled-LRP5/6 transduces Wnt pathway) PMID022576962 Activated by Wnt binding PMID021536751 PMID017659995 In the ON state, a Wnt ligand binds to the seven-pass transmembrane receptor Frizzled (FZD) and the single-pass low-density lipoprotein receptor-related protein 5 or 6 (LRP5/6) DOI010.1242/dev.01117 DOI010.1101/cshperspect.a007880
- HDAC4: level 1 if S_53 = 1; otherwise 0
   inputs: PP2A (activates), GSK3beta (inhibits)
   GSK3B would affect HDAC4 stability via post-trancriptional modification and subsequent proteosome degradation (! refrence not chondrocyte specific) PMID021118993 PP2A, which is activated by PKA, promotes dephosphorylation of HDAC4, which translocates into the nucleus and represses the activity of MEF2 transcription factors, ultimately attenuating the rate of chondrocyte hypertrophy PMID022971952 PMID019704004 PMID025715393
- PI3K: level 1 if S_18 = 1 or S_15 = 1 or S_13 = 1; otherwise 0
   inputs: IGF-IR (activates), RAS (activates), R_inflam (activates)
   Activation of EGF following ligand binding leads to activation of the PI3K/Akt pathway activation via Ras phosphorylation. Ras directly binds to PI3K. PMID08665852 IGFI regulates chondrocytes differentiation and maintenance of differenitated phenotype through the activation of phosphatidylinositol 3-kinase (PI3K) and Akt PMID019319849 PMID012853454 IL-1beta signalling activates downstream pathways including the Pi3K/Akt one PMID032189997 PMID028320092
- CCND1: level 1 if not (S_19 = 1 or S_52 = 1); otherwise 0
   inputs: GSK3beta (inhibits), STAT1 (inhibits)
   ATF-2 regulates chondrocyte proliferation through the modulation of cyclins at gene expression level PMID09990041 GSK3-beta directly binds to Cyclin D1 PMID025241761 Single phosphorylation of CCND1 positively regulates its proteosomal degradation and GSK3-beta is able to induce this phosphorylation PMID09832503
- DSH: level 1 if S_55 = 1; otherwise 0
   inputs: Frizzled-LRP5/6 (activates), R-Smad (inhibits)
   Dvl1 and Smad1 were proved to direclty bind, forming a complex. Recruitment in this complex prevents Dsh to play its role in Wnt induced beta-catenin accumulation. In presence of Wnt the complex is disrupted but BMP activation would promote the formation of this complex. (NB: data relative to osteoblast progenitors but the general competition and balance between Wnt and BMP pathways is also reported in chondrocytes) PMID06621789 PMID031420042 When Wnt binds to its receptors, they become phosphorylated, which subsequently activates Dsh PMID022520685